Cytochrome P450 1A2 (CYP1A2, UniProt P05177)

Organism: Homo sapiens
Cofactors: Heme
EC: 1.14.14.1

Function
Cytochromes P450 are a group of heme-thiolate monooxygenases. In liver microsomes, this enzyme is involved in an NADPH-dependent electron transport pathway. It oxidizes a variety of structurally unrelated compounds, including steroids, fatty acids, and xenobiotics. Most active in catalyzing 2-hydroxylation. Caffeine is metabolized primarily by cytochrome CYP1A2 in the liver through an initial N3-demethylation. Also acts in the metabolism of aflatoxin B1 and acetaminophen. Participates in the bioactivation of carcinogenic aromatic and heterocyclic amines. Catalizes the N-hydroxylation of heterocyclic amines and the O-deethylation of phenacetin.

Reactions catalysed
Paraxanthine + Oxygen + Water => 1,7-Dimethyluric acid + Hydrogen peroxide
Caffeine + NADH + Oxygen => Theophylline + NAD + Water + Formaldehyde
Caffeine + NADH + Oxygen => Theobromine + NAD + Water + Formaldehyde
Caffeine + NADH + Oxygen => Paraxanthine + NAD + Water + Formaldehyde
Theophylline + NADH + Oxygen => 1-Methylxanthine + NAD + Water + Formaldehyde
Paraxanthine + NADH + Oxygen => 7-Methylxanthine + NAD + Water + Formaldehyde
Imipramine + Oxygen + NADH => Desipramine + Water + Formaldehyde + NAD
Clopidogrel + Oxygen + Water => 2-Oxoclopidogrel + Hydrogen peroxide
Lidocaine + Oxygen + NADH => Monoethylglycinexylidide + Water + Formaldehyde + NAD
Caffeine + Oxygen + Water => 1,3,7-Trimethyluric acid + Hydrogen peroxide
Clomipramine + Oxygen + NADH => Desmethylclomipramine + Formaldehyde + NAD + Water
Desmethylclomipramine + Oxygen + NADH => didesmethylclomipramine + Formaldehyde + NAD + Water
Lidocaine + Oxygen + NADPH + Hydrogen Ion => 3-Hydroxylidocaine + Water + NADP
Doxepin + Oxygen + NADH => N-Desmethyldoxepin + Formaldehyde + NAD + Water
Acetaminophen + NAD => NAPQI + NADH
Phenytoin arene-oxide + Water => Phenytoin dihydrodiol
Ticlopidine + Hydrogen Ion + Oxygen + NADPH => 2-Oxoticlopidine + NADP + Water
2-Oxoticlopidine => UR-4501
2,2',3,4,4',5,5'-Heptachlorobiphenyl => 2'-Hydroxy-2,2',3,4,4',5,5'-Heptachlorobiphenyl